RPS16: innate immunity interactions
Curated in InnateDB. Organism: Homo sapiens.

- APP interacts with RPS16 (physical association). protein array, PMID 21832049
- Complex of 9 interactors (physical association). anti bait coimmunoprecipitation, epithelial cell, cervical cancer cell line, PMID 19417104
- EED interacts with RPS16 (physical association). anti bait coimmunoprecipitation, epithelial cell, prostate gland, PMID 24457600; affinity chromatography technology, PMID 24457600